MNXR99725: Galactoside 2-alpha-L-fucosyltransferase 1

Reaction: GDP + Type IIIH glycolipid = (Gal)3 (GalNAc)1 (Glc)1 (GlcNAc)1 (LFuc)1 (Cer)1 + GDP-L-fucose
Not balanced or not checked.
Compounds:
- GDP (MNXM1103285; chebi:58189), C10H12N5O11P2, charge -3, SMILES NC1=NC2=C(N=CN2[C@@H]2O[C@H](COP(=O)([O-])OP(=O)([O-])[O-])[C@@H](O)[C@H]2O)C(=O)N1
- Type IIIH glycolipid (MNXM1103930; biggM:fucgalacgalfuc12gal14acglcgalgluside_hs), C71H122N3O41*, charge 0, SMILES [*]C(=O)N[C@@H](CO[C@@H]1O[C@H](CO)[C@@H](O[C@@H]2O[C@H](CO)[C@H](O)[C@H](O[C@@H]3O[C@H](CO)[C@@H](O[C@@H]4O[C@H](CO)[C@H](O)[C@H](O[C@H]5O[C@H](CO)[C@H](O)[C@H](O[C@@H]6O[C@H](CO)[C@H](O)[C@H](O)[C@H]6O[C@@H]6O[C@@H](C)[C@@H](O)[C@@H](O)[C@@H]6O)[C@H]5NC(C)=O)[C@H]4O[C@@H]4O[C@@H](C)[C@@H](O)[C@@H](O)[C@@H]4O)[C@H](O)[C@H]3NC(C)=O)[C@H]2O)[C@H](O)[C@H]1O)[C@H](O)/C=C/CCCCCCCCCCCCC
- (Gal)3 (GalNAc)1 (Glc)1 (GlcNAc)1 (LFuc)1 (Cer)1 (MNXM1104471; biggM:galacgalfuc12gal14acglcgalgluside_hs), C65H112N3O37*, charge 0, SMILES [*]C(=O)N[C@@H](CO[C@@H]1O[C@H](CO)[C@@H](O[C@@H]2O[C@H](CO)[C@H](O[C@H]3O[C@H](CO)[C@H](O)[C@H](O[C@@H]4O[C@H](CO)[C@@H](O)[C@H](O[C@@H]5O[C@H](CO)[C@H](O)[C@H](O[C@H]6O[C@H](CO)[C@H](O)[C@H](O)[C@H]6NC(C)=O)[C@H]5O[C@@H]5O[C@@H](C)[C@@H](O)[C@@H](O)[C@@H]5O)[C@H]4NC(C)=O)[C@H]3O)[C@H](O)[C@H]2O)[C@H](O)[C@H]1O)[C@H](O)/C=C/CCCCCCCCCCCCC
- GDP-L-fucose (MNXM1364175; chebi:17009), C16H25N5O15P2, charge 0, SMILES C[C@@H]1OC(OP(=O)(O)OP(=O)(O)OC[C@H]2O[C@@H](N3C=NC4=C3N=C(N)NC4=O)[C@H](O)[C@@H]2O)[C@@H](O)[C@H](O)[C@@H]1O

The same reaction in each source database:
- BiGG FUT15g (Galactoside 2-alpha-L-fucosyltransferase 1): GDP C10H12N5O11P2 + H+ + Type IIIH glycolipid = (Gal)3 (GalNAc)1 (Glc)1 (GlcNAc)1 (LFuc)1 (Cer)1 + GDP-L-fucose
